# EIF3C
Organism: Homo sapiens
Identifier: Q99613
Protein name: Eukaryotic translation initiation factor 3 subunit C

Regulation collected from pathway and interaction resources:
1. Signalling regulators without a cited paper, each activates EIF3C: EIF5, MLST8, MTOR, RPTOR [Wang]
2. AR (Androgen receptor) regulates transcription of EIF3C [HTRIdb; PMID 20610535]
3. MYC (Myc proto-oncogene protein) induces transcription of EIF3C [DoRothEA-A, HTRI, HTRIdb, RegNetwork, TFactS, TRED, DoRothEA confidence A; PMID 12747840]
4. Binding partners, no direction known: AAGAB [HPRD, SPIKE; PMID 16169070]; DDX3X [HINT, IntAct; PMID 18628297, 22323517]; EIF1 [DIP, HINT; PMID 23623729, 32680882, 32883864, 33289941, 35489072, 37802027]; EIF1AX [DIP, HPRD, SPIKE; PMID 23623729, 12514125, 16189514]; EIF3A [DIP, HINT, IntAct, Wang; PMID 23623729, 25171412, 32680882, 32883864, 33289941, 33961781, 35489072, 37802027, 38287194, 38641729]; EIF3B [HINT, Wang; PMID 18628297, 19245811, 33961781, 35271311]; EIF3D [HINT, InnateDB, Wang; PMID 23623729, 32680882, 32883864, 33289941, 33961781, 35489072, 37802027, 38287194, 38641729, 18628297]; EIF3E [HINT, HPRD, IntAct, Wang; PMID 10504338, 23623729, 25171412, 32680882, 32883864, 33289941, 33961781, 35489072, 37802027, 38287194, 38641729]; EIF3F [HINT, Wang; PMID 23623729, 24396066, 32680882, 32883864, 33289941, 33961781, 35489072, 37802027, 38287194, 38641729]; EIF3G [HINT, HPRD, Lit-BM-17, SPIKE, Wang; PMID 24396066, 33961781, 35271311, 9822659, 26186194, 16189514]; EIF3H [HINT, Wang; PMID 19615732, 23623729, 32680882, 32883864, 33289941, 33961781, 35489072, 37802027, 38287194, 38641729]; EIF3I [HINT, Wang; PMID 33961781, 35271311]; EIF3J [HPRD, Wang; PMID 9822659]; EIF3K [HINT, HPRD, Wang; PMID 14519125, 23623729, 33961781]; EIF3L [HINT, Wang; PMID 23623729, 33961781]; EIF3M [HINT, Wang; PMID 23623729, 33961781]; NDUFA4L2 [HPRD, SPIKE; PMID 16169070]; SMAD9 [HPRD, SPIKE; PMID 15231748, 16189514]; SNIP1 [HPRD, SPIKE; PMID 15231748]

Intercellular roles and location: intracellular